Pathway figure: Curation of the patulin biosynthetic pathway in Penicillium expansum
Paper: Diverse Taxonomies for Diverse Chemistries: Enhanced Representation of Natural Product Metabolism in UniProtKB. Marc Feuermann, et al. Metabolites. 2021 Jan;11(1):48. PMC7827101, F3

Caption: Curation of the patulin biosynthetic pathway in Penicillium expansum. The figure shows a schematic representation of the patulin biosynthesis pathway [], which was fully curated in UniProtKB/Swiss-Prot. This pathway map was reconstructed using the 2D structures from ChEBI, the reactions provided by Rhea and their corresponding enzymes as annotated in UniProtKB (identifiers for each are indicated). UniProtKB/Swiss-Prot also provides additional data such as the subcellar location of each protein when known. The solid arrows indicate enzymatic reactions; the dashed arrows indicate transport reactions. The subcellular location of the enzymes illustrates the importance of compartmentalization for natural product biosynthesis []. All UniProtKB entry proteins involved in the patulin biosynthesis pathway can be retrieved using the following URL: www.uniprot.org/uniprot/?query=patulin&fil=organism%3A%22Penicillium+expansum+%28Blue+mold+rot+fungus%29+%5B27334%5D%22+AND+reviewed%3Ayes.
